# Cysteine/O-acetylserine efflux protein (eamB, b2578, UniProt P38101)

Organism: Escherichia coli K-12 MG1655
Location: Cell inner membrane; Multi-pass membrane protein
General function: Signal transduction mechanisms
Specific function: Exporter of O-acetylserine (OAS) and cysteine

## Metabolites
L-Cysteine; O-Acetylserine

## Gene Ontology
Component: cell part; membrane
Process: amine transport; amino acid transport; establishment of localization; transport

## References
PMID 9278503, PMID 15919996, PMID 12562784, PMID 16738553, PMID 9205837